3-oxo-2-(2'-[Z]-pentenyl)cyclopentane-1-octanoate CoA ligase (4-coumarate--CoA ligase-like 5, 4CLL5, UniProt Q84P21)

Organism: Arabidopsis thaliana
EC: 6.2.1.-

Function:
Contributes to jasmonic acid biosynthesis by initiating the beta-oxidative chain shortening of its precursors. Converts 12-oxo-phytodienoic acid (OPDA) and 3-oxo-2-(2'-pentenyl)-cyclopentane-1-octanoic acid (OPC-8:0) into OPDA-CoA and OPC-8:0-CoA, respectively.

Reactions catalysed:
8-[(1R,2R)-3-oxo-2-{(Z)-pent-2-enyl}cyclopentyl]octanoate + Adenosine triphosphate + Coenzyme A => 3-oxo-2-(cis-2'-pentenyl)-cyclopentane-1-octanoyl-CoA + Adenosine monophosphate + Pyrophosphate